(behenoyl)adenylate (cpd33585) in ModelSEED biochemistry

formula C32H55N5O8P, charge -1, mass 668.789; SMILES CCCCCCCCCCCCCCCCCCCCCC(=O)OP(=O)([O-])OC[C@H]1O[C@@H](n2cnc3c(N)ncnc32)[C@H](O)[C@@H]1O; InChIKey GSAWLIAMNVVWQN-FANUBLADSA-M

Synonyms: (docosanoyl)adenylate; docosanoyl-AMP

MetaCyc CPD-18625; ChEBI 142980

Formed in:
- ATP + H+ + Docosanoate <=> PPi + (behenoyl)adenylate (rxn47753)
Consumed in:
- ACP + (behenoyl)adenylate <=> AMP + H+ + Behenoyl-ACPs (rxn40520)
- (behenoyl)adenylate + holo-[(phenol)carboxyphthiodiolenone synthase] <=> AMP + H+ + docosanoyl-[(phenol)carboxyphthiodiolenone synthase] (rxn54626)